Laricitrin
KEGG compound C12633
Also called: 3'-O-Methylmyricetin

## Properties
  Formula: C16H12O8
  Exact mass: 332.0532
  Mol weight: 332.26

## Reactions
  Myricetin + S-Adenosyl-L-methionine <=> Laricitrin + S-Adenosyl-L-homocysteine (R06815, EC 2.1.1.267)
  Laricitrin + S-Adenosyl-L-methionine <=> Syringetin + S-Adenosyl-L-homocysteine (R06816, EC 2.1.1.267)

## Pathways
  Flavone and flavonol biosynthesis (map00944)
  Biosynthesis of secondary metabolites (map01110)

## Classification
  Lipids > PK  Polyketides > PK12 Flavonoids > PK1211 Flavones and Flavonols
  Phytochemical compounds > Flavonoids > Flavonoids > Flavonols

## Cross-references
  PubChem: 583023
  ChEBI: 31763
  LIPIDMAPS: LMPK12112482
  KNApSAcK: C00004763
  J-GLOBAL: J695.655F
